HDAC3 (Homo sapiens): relations recorded in PhosphoSitePlus

HDAC3 has its phosphorylation controlled by CSNK2A1 [PMID 15805470, 18452278, 19276368, 19690332, 20071362, 21712546 and 14 more]; HIPK2 [PMID 34244427]; LRRK2 [PMID 15805470, 18452278, 19276368, 19690332, 20071362, 21712546 and 14 more]; SRC [PMID 30317579, 31430896]; TBK1 [PMID 15805470, 18452278, 19276368, 19690332, 20071362, 21712546 and 14 more].